MVD (Diphosphomevalonate decarboxylase, P53602), Homo sapiens
============================================================

Lipid metabolism enzyme curated in SwissLipids (SLP:000001242). Curated reactions: 1.

- ATP + (R)-5-diphosphomevalonate => ADP + CO2 + phosphate + isopentenyl diphosphate [RHEA:23733]